Piplartine
KEGG compound C10166
Also called: Piperlongumine

[Properties]
Formula: C17H19NO5
Exact mass: 317.1263
Mol weight: 317.34

[Classification]
Phytochemical compounds > Alkaloids > Alkaloids derived from lysine > Piperidine alkaloids

[Cross-references]
CAS: 20069-09-4
PubChem: 12352
KNApSAcK: C00002066
PDB-CCD: LQ4[PDBj]
NIKKAJI: J14.252B
